# ANGPT1-TEK complex

Organism: Homo sapiens
Source: CORUM
Cell line: HUVEC cells
Purification: coimmunoprecipitation
Reference: PMID 8980223

Angiopoietin-1 (ANGPT1), in tetramer form or higher, binds to the TIE2 (TEK) homodimer complex to activate TEK in endothelial cell lines. By binding of ANGPT1 to TEK, ANGPT1 exerts its effect to induce vascular stability, vessel remodeling and enlargement, migration and anti-inflammation (PMID: 31429357).

Subunits (2):
- ANGPT1 (angiopoietin 1): Angiopoietin-1
- TEK (TEK receptor tyrosine kinase): Angiopoietin-1 receptor

Synonyms: ANG-1-TIE2 complex
Functions: angiogenesis; blood vessel development; response to peptide hormone; Tie signaling pathway
